Protein: Bcl11b (B cell leukemia/lymphoma 11B)
Species: Mus musculus
Database: PhosphoSitePlus regulatory sites
Protein type: C2H2-type zinc finger protein; Nuclear receptor co-regulator; Transcription regulation
UniProt: Q99PV8

Modified sites with a known effect (5):
- T260 phosphorylation: GPASTSLtPRLTIPP | function: molecular association, regulation | protein binding: SENP1 (induced) | PMID 22700985
- S277 phosphorylation: GPETVAQsPLMNFLG | function: molecular association, regulation | protein binding: SENP1 (induced) | PMID 22700985
- S318 phosphorylation: PGTPPLFsPPPRHHL | function: molecular association, regulation | protein binding: SENP1 (induced) | PMID 22700985
- S381 phosphorylation: SSTPPPVsPGRGNPM | function: molecular association, regulation | protein binding: SENP1 (induced) | PMID 22700985
- S664 phosphorylation: RKPAPLPsPGLGGPA | function: molecular association, regulation | protein binding: SENP1 (induced) | PMID 22700985
